Pathway: L-arginine biosynthesis
Organism: Shigella boydii serotype 18 (strain CDC 3083-94 / BS512)

Class: Amino-acid biosynthesis

Regulator: Arginine repressor, gene argR (SbBS512_E3539), UniProt B2U1U8
  Location: Cytoplasm
  Function: Regulates arginine biosynthesis genes.

Sub-pathway: L-ornithine from N(2)-acetyl-L-ornithine (linear)
Step 1 of 1: Acetylornithine deacetylase, gene argE (SbBS512_E4443), UniProt B2TWF2, EC 3.5.1.16
  N(2)-acetyl-L-ornithine + H2O = L-ornithine + acetate [RHEA:15941]
  Cofactors: Zn(2+), Co(2+), glutathione
  Location: Cytoplasm
  Function: Catalyzes the hydrolysis of the amide bond of N(2)-acetylated L-amino acids. Cleaves the acetyl group from N-acetyl-L-ornithine to form L-ornithine, an intermediate in L-arginine biosynthesis pathway, and a branchpoint in the synthesis of polyamines.
  Evidence for the pathway: by sequence model

Sub-pathway: L-arginine from L-ornithine and carbamoyl phosphate
Step 2 of 3: Argininosuccinate synthase, gene argG (SbBS512_E3599), UniProt B2U204, EC 6.3.4.5
  L-citrulline + L-aspartate + ATP = 2-(N(omega)-L-arginino)succinate + AMP + diphosphate + H(+) [RHEA:10932]
  Location: Cytoplasm
  Evidence for the pathway: by sequence model
Step 3 of 3: Argininosuccinate lyase, gene argH (SbBS512_E4446), UniProt B2TWF5, EC 4.3.2.1
  2-(N(omega)-L-arginino)succinate = fumarate + L-arginine [RHEA:24020]
  Location: Cytoplasm
  Evidence for the pathway: by sequence model

Sub-pathway: N(2)-acetyl-L-ornithine from L-glutamate
Step 2 of 4: Acetylglutamate kinase, gene argB (SbBS512_E4445), UniProt B2TWF4, EC 2.7.2.8
  N-acetyl-L-glutamate + ATP = N-acetyl-L-glutamyl 5-phosphate + ADP [RHEA:14629]
  Location: Cytoplasm
  Evidence for the pathway: by sequence model
